OR1N2: pathway-derived functional interactions
Reactome functional interaction network. Organism: Homo sapiens.

OR1N2 is functionally linked, without direction, to [same complex, shared input] GNAL, GNB1, GNG13.